MNXR193343: 3-hydroxyacyl-[acyl-carrier-protein] dehydratase

Reaction: a (2E)-12-methyltridec-2-enoyl-[acp] (MNXM1133786) + H2O (WATER) = a (3R)-3-hydroxy-12-methyltridecanoyl-[acp] (MNXM1133867)
Mass and charge balanced.
Compounds:
- a (2E)-12-methyltridec-2-enoyl-[acp] (MNXM1133786; metacycM:12-Methyltridec-2-enoyl-ACPs), C28H49N3O9PS*2, charge -1, SMILES [*]N[C@@H](COP(=O)([O-])OCC(C)(C)[C@@H](O)C(=O)NCCC(=O)NCCSC(=O)/C=C/CCCCCCCCC(C)C)C([*])=O
- H2O (WATER; mnx:WATER), H2O, charge 0, SMILES [H]O[H]
- a (3R)-3-hydroxy-12-methyltridecanoyl-[acp] (MNXM1133867; metacycM:3-Hydroxy-12-Methyltridecanoyl-ACPs), C28H51N3O10PS*2, charge -1, SMILES [*]N[C@@H](COP(=O)([O-])OCC(C)(C)[C@@H](O)C(=O)NCCC(=O)NCCSC(=O)C[C@H](O)CCCCCCCCC(C)C)C([*])=O
EC numbers: 4.2.1.59 (3-hydroxyacyl-[acyl-carrier-protein] dehydratase)

The same reaction in each source database:
- MetaCyc RXN-21698: a (3R)-3-hydroxy-12-methyltridecanoyl-[acp] => a (2E)-12-methyltridec-2-enoyl-[acp] + H2O
